Relations of Homo sapiens DDR2 in PhosphoSitePlus, through Pathway Commons

DDR2 has its phosphorylation controlled by SRC [PMID 11884411, 16186108, 18083107, 21253578, 22461510, 24349301 and 1 more].